Pathway figure: Simplified overview of major protective signaling pathways involved in RIPC, the reperfusion injury salvage (RISK) pathway, and the survivor activating factor enhancement (SAFE) pathway
Paper: Cardiac Exosomes in Ischemic Heart Disease—A Narrative Review. Øystein Røsand, et al. Diagnostics (Basel). 2021 Feb;11(2):269. PMC7916440, Figure 2
Automatic matches of the figure's words to Homo sapiens gene names (unchecked): STAT3, PDK1, GSK3B, BAD, BAX

Caption: Simplified overview of major protective signaling pathways involved in RIPC, the reperfusion injury salvage (RISK) pathway, and the survivor activating factor enhancement (SAFE) pathway. Abbreviations: G protein-coupled receptors (GPCRs); MEK1/2, also known as mitogen-activated protein kinase 1/2; Erk1/2, extracellular-regulated kinases 1/2; PI3K, phosphatidylinositol-4, 5-bisphosphate3-kinase; Bcl-2-associated death promoter (BAD); Bcl-2-associated X protein (BAX); glycogen synthase kinase-3ß (GSK3ß); mitochondrial permeability transition pore (mPTP). Akt, also known as protein kinase B; nitric oxide synthase 3/endothelial nitric oxide synthase (NOS3/eNOS) and nitric oxide (NO); Janus kinase (JAK), protein kinase G (PKG); protein kinase C (PKC), mechanistic target of rapamycin (mTOR); sodium hydrogen exchanger (NHE); signal transducer and activator of transcription 3, STAT-3. P indicates phosphorylation. Red lines indicate inhibition.
